Transfer RNA Biogenesis
KEGG BRITE hierarchy ko03016

[Eukaryotic type]
5'processing factors
  Ribonucrease P
    K01164 POP1; ribonuclease P/MRP protein subunit POP1 [EC:3.1.26.5]
    K14522 POP3; ribonuclease P/MRP protein subunit POP3 [EC:3.1.26.5]
    K03538 POP4, RPP29; ribonuclease P protein subunit POP4 [EC:3.1.26.5]
    K03537 POP5; ribonuclease P/MRP protein subunit POP5 [EC:3.1.26.5]
    K14524 POP6; ribonuclease P/MRP protein subunit POP6 [EC:3.1.26.5]
    K14526 POP7, RPP2; ribonuclease P/MRP protein subunit POP7 [EC:3.1.26.5]
    K14528 POP8; ribonuclease P/MRP protein subunit POP8 [EC:3.1.26.5]
    K03539 RPP1, RPP30; ribonuclease P/MRP protein subunit RPP1 [EC:3.1.26.5]
    K03540 RPR2, RPP21; ribonuclease P protein subunit RPR2 [EC:3.1.26.5]
    K14529 RPP14; ribonuclease P protein subunit RPP14 [EC:3.1.26.5]
    K14527 RPP20, POP7; ribonuclease P/MRP protein subunit RPP20 [EC:3.1.26.5]
    K14525 RPP25; ribonucleases P/MRP protein subunit RPP25 [EC:3.1.26.5]
    K14523 RPP38; ribonucleases P/MRP protein subunit RPP38 [EC:3.1.26.5]
    K14530 RPP40; ribonucleases P/MRP protein subunit RPP40 [EC:3.1.26.5]
    K18213 PRORP; proteinaceous RNase P [EC:3.1.26.5]
    K14533 RPM2; ribonuclease P protein component, mitochondrial [EC:3.1.26.5]
3'processing and CCA adding factors
  3'processing factors
    K00784 rnz; ribonuclease Z [EC:3.1.26.11]
    K01166 RNASET2; ribonuclease T2 [EC:4.6.1.19]
    K01167 rnaSA; ribonuclease T1 [EC:4.6.1.24]
    K17710 PTCD1; pentatricopeptide repeat domain-containing protein 1
  CCA adding factors
    K00974 cca; tRNA nucleotidyltransferase (CCA-adding enzyme) [EC:2.7.7.72 3.1.3.- 3.1.4.-]
tRNA spricing factors
  tRNA splicing endonuclease complex
    K15322 TSEN2; tRNA-splicing endonuclease subunit Sen2 [EC:4.6.1.16]
    K15323 TSEN34; tRNA-splicing endonuclease subunit Sen34 [EC:4.6.1.16]
    K15324 TSEN15; tRNA-splicing endonuclease subunit Sen15
    K15325 SEN15; tRNA-splicing endonuclease subunit Sen15, fungi type
    K15326 TSEN54; tRNA-splicing endonuclease subunit Sen54
  tRNA splicing ligase complex
    K14415 RTCB, rtcB; tRNA-splicing ligase RtcB (3'-phosphate/5'-hydroxy nucleic acid ligase) [EC:6.5.1.8]
    K15432 ASW; ashwin
    K15433 CGI99, CLE7, RLLM1; RLL motif containing protein 1
    K15434 FAM98B; protein FAM98B
    K13177 DDX1; ATP-dependent RNA helicase DDX1 [EC:5.6.2.7]
    K24956 ZBTB8OS; protein archease
  Other tRNA splicing factors
    K10669 TRPT1, TPT1; 2'-phosphotransferase [EC:2.7.1.160]
    K20000 MATK; maturase K
    K15435 CPD1; 2',3'-cyclic-nucleotide 3'-phosphodiesterase [EC:3.1.4.37]
    K14679 TRL1; tRNA ligase [EC:6.5.1.3]
tRNA transport factors
  tRNA export factors
    K07936 RAN; GTP-binding nuclear protein Ran
    K14288 XPOT; exportin-T
    K14290 XPO1, CRM1; exportin-1
    K14289 XPO5; exportin-5
    K03231 EEF1A; elongation factor 1-alpha
    K14547 UTP8; U3 small nucleolar RNA-associated protein 8
    K08876 SCYL1; SCY1-like protein 1
    K24887 GTPBP1; GTP-binding protein 1
  tRNA import factors
    K15436 TRPO3, MTR10; transportin-3
Aminoacyl-tRNA synthetases (AARSs)
  Multi-aminoacyl-tRNA synthetase complex (MSC)
    K14163 EPRS; bifunctional glutamyl/prolyl-tRNA synthetase [EC:6.1.1.17 6.1.1.15]
    K01885 EARS, gltX; glutamyl-tRNA synthetase [EC:6.1.1.17]
    K01881 PARS, proS; prolyl-tRNA synthetase [EC:6.1.1.15]
    K01870 IARS, ileS; isoleucyl-tRNA synthetase [EC:6.1.1.5]
    K01869 LARS, leuS; leucyl-tRNA synthetase [EC:6.1.1.4]
    K01874 MARS, metG; methionyl-tRNA synthetase [EC:6.1.1.10]
    K01886 QARS, glnS; glutaminyl-tRNA synthetase [EC:6.1.1.18]
    K01887 RARS, argS; arginyl-tRNA synthetase [EC:6.1.1.19]
    K04567 KARS, lysS; lysyl-tRNA synthetase, class II [EC:6.1.1.6]
    K22503 DARS1; aspartyl-tRNA synthetase [EC:6.1.1.12]
    K01876 DARS2, aspS; aspartyl-tRNA synthetase [EC:6.1.1.12]
    K15437 AIMP1, ARC1; aminoacyl tRNA synthase complex-interacting multifunctional protein 1
    K15438 AIMP2; aminoacyl tRNA synthase complex-interacting multifunctional protein 2
    K15439 EEF1E1, AIMP3; eukaryotic translation elongation factor 1 epsilon-1
  Other AARSs
    K01872 AARS, alaS; alanyl-tRNA synthetase [EC:6.1.1.7]
    K01893 NARS, asnS; asparaginyl-tRNA synthetase [EC:6.1.1.22]
    K01880 GARS, glyS1; glycyl-tRNA synthetase [EC:6.1.1.14]
    K01868 TARS, thrS; threonyl-tRNA synthetase [EC:6.1.1.3]
    K01875 SARS, serS; seryl-tRNA synthetase [EC:6.1.1.11]
    K01883 CARS, cysS; cysteinyl-tRNA synthetase [EC:6.1.1.16]
    K01873 VARS, valS; valyl-tRNA synthetase [EC:6.1.1.9]
    K01892 HARS, hisS; histidyl-tRNA synthetase [EC:6.1.1.21]
    K01889 FARSA, pheS; phenylalanyl-tRNA synthetase alpha chain [EC:6.1.1.20]
    K01890 FARSB, pheT; phenylalanyl-tRNA synthetase beta chain [EC:6.1.1.20]
    K01866 YARS, tyrS; tyrosyl-tRNA synthetase [EC:6.1.1.1]
    K01867 WARS, trpS; tryptophanyl-tRNA synthetase [EC:6.1.1.2]
  Trans-editing factors
    K07560 dtd, DTD; D-aminoacyl-tRNA deacylase [EC:3.1.1.96]
    K09716 dtdA, GEK1; D-aminoacyl-tRNA deacylase [EC:3.1.1.96]
    K07050 AARSD1, ALAX; misacylated tRNA(Ala) deacylase [EC:3.1.1.-]
  AARS associated factors
    K24278 ERDS; ergosteryl-3beta-O-L-aspartate synthase [EC:6.1.1.12 2.3.2.37]
    K24279 ERDH; ergosteryl-3beta-O-L-aspartate hydrolase [EC:3.1.1.121]
    K25102 TRNAU1AP; tRNA selenocysteine 1-associated protein 1
    K02503 HINT1_2, hinT, hit; histidine triad (HIT) family protein [EC:3.9.1.-]
    K12150 HINT3; adenosine 5'-monophosphoramidase HINT3 [EC:3.9.1.-]
tRNA modification factors
  Deaminases
    K15440 TAD1, ADAT1; tRNA-specific adenosine deaminase 1 [EC:3.5.4.34]
    K15441 TAD2, ADAT2; tRNA-specific adenosine deaminase 2 [EC:3.5.4.-]
    K15442 TAD3, ADAT3; tRNA-specific adenosine deaminase 3
  Dihydorouridine synthases
    K05542 DUS1; tRNA-dihydrouridine synthase 1 [EC:1.3.1.88]
    K05543 DUS2; tRNA-dihydrouridine synthase 2 [EC:1.3.1.91]
    K05544 DUS3; tRNA-dihydrouridine synthase 3 [EC:1.3.1.89]
    K05545 DUS4; tRNA-dihydrouridine synthase 4 [EC:1.3.1.90]
  Methylthiotransferase
    K06168 CDK5RAP1, miaB; tRNA-2-methylthio-N6-dimethylallyladenosine synthase [EC:2.8.4.3]
    K15865 CDKAL1, mtaB; threonylcarbamoyladenosine tRNA methylthiotransferase [EC:2.8.4.5]
  Methyltransferases
    K00555 TRMT1, trm1; tRNA (guanine26-N2/guanine27-N2)-dimethyltransferase [EC:2.1.1.215 2.1.1.216]
    K15332 TRMT2A; tRNA (uracil-5-)-methyltransferase [EC:2.1.1.-]
    K15331 TRMT2B, TRM2; tRNA (uracil-5-)-methyltransferase [EC:2.1.1.35]
    K15333 TRM3, TARBP1; tRNA guanosine-2'-O-methyltransferase [EC:2.1.1.34]
    K15334 NCL1, TRM4; multisite-specific tRNA:(cytosine-C5)-methyltransferase [EC:2.1.1.202]
    K15335 NSUN2, TRM4; tRNA (cytosine34-C5)-methyltransferase [EC:2.1.1.203]
    K21969 NSUN3; tRNA (cytosine34-C5)-methyltransferase [EC:2.1.1.-]
    K21971 NSUN6; methyltransferase NSUN6 [EC:2.1.1.-]
    K15429 TRM5, TRMT5; tRNA (guanine37-N1)-methyltransferase [EC:2.1.1.228]
    K07442 TRM61, GCD14; tRNA (adenine57-N1/adenine58-N1)-methyltransferase catalytic subunit [EC:2.1.1.219 2.1.1.220]
    K03256 TRM6, GCD10; tRNA (adenine58-N1)-methyltransferase non-catalytic subunit
    K14864 FTSJ1, TRM7; tRNA (cytidine32/guanosine34-2'-O)-methyltransferase [EC:2.1.1.205]
    K03439 trmB, METTL1, TRM8; tRNA (guanine-N7-)-methyltransferase [EC:2.1.1.33]
    K24974 METTL2; tRNA N(3)-methylcytidine methyltransferase METTL2 [EC:2.1.1.-]
    K00599 METTL6; tRNA N(3)-methylcytidine methyltransferase METTL6 [EC:2.1.1.-]
    K15444 TRM9; tRNA (uracil-5-)-methyltransferase TRM9 [EC:2.1.1.229]
    K10770 ALKBH8, TRM9; alkylated DNA repair protein alkB homolog 8 [EC:1.14.11.- 2.1.1.229]
    K28867 TRMT9B; tRNA methyltransferase 9B [EC:2.1.1.-]
    K15445 TRMT10, TRM10, RG9MTD; tRNA (guanine9-N1)-methyltransferase [EC:2.1.1.221]
    K15430 TRM11, TRMT11; tRNA (guanine10-N2)-methyltransferase [EC:2.1.1.214]
    K15446 TRM13, CCDC76; tRNA:m4X modification enzyme [EC:2.1.1.225]
    K15447 TRM44, METTL19; tRNASer (uridine44-2'-O)-methyltransferase [EC:2.1.1.211]
    K15443 TRM82, WDR4; tRNA (guanine-N(7)-)-methyltransferase subunit TRM82
    K28362 THUMPD3; tRNA (guanine(6/7)-N(2))-methyltransferase [EC:2.1.1.256 2.1.1.-]
    K15448 TRM112, TRMT112; multifunctional methyltransferase subunit TRM112
    K15336 TRDMT1, DNMT2; tRNA (cytosine38-C5)-methyltransferase [EC:2.1.1.204]
    K22900 TRMO, trmO; tRNA (adenine37-N6)-methyltransferase [EC:2.1.1.-]
    K17053 ABP140; tRNAThr (cytosine32-N3)-methyltransferase [EC:2.1.1.268]
    K15449 TYW1; tRNA wybutosine-synthesizing protein 1 [EC:4.1.3.44]
    K07055 TRM12, TYW2; tRNA wybutosine-synthesizing protein 2 [EC:2.5.1.114]
    K15450 TYW3; tRNA wybutosine-synthesizing protein 3 [EC:2.1.1.282]
    K15451 PPM2, LCMT2, TYW4; tRNA wybutosine-synthesizing protein 4 [EC:2.1.1.290 2.3.1.231]
    K18066 TYW5; tRNA wybutosine-synthesizing protein 5 [EC:1.14.11.42]
    K25191 BCDIN3D; RNA 5'-monophosphate methyltransferase [EC:2.1.1.-]
  Psudouridine synthases
    K06173 truA, PUS1; tRNA pseudouridine38-40 synthase [EC:5.4.99.12]
    K15452 PUS2; mitochondrial tRNA pseudouridine27/28 synthase [EC:5.4.99.44]
    K01855 PUS3, DEG1; tRNA pseudouridine38/39 synthase [EC:5.4.99.45]
    K03177 truB, PUS4, TRUB1; tRNA pseudouridine55 synthase [EC:5.4.99.25]
    K15453 PUS6; tRNA pseudouridine31 synthase [EC:5.4.99.42]
    K06176 truD, PUS7; tRNA pseudouridine13 synthase [EC:5.4.99.27]
    K14655 RIB2, PUS8; tRNA pseudouridine32 synthase / 2,5-diamino-6-(5-phospho-D-ribitylamino)-pyrimidin-4(3H)-one deaminase [EC:5.4.99.28]
    K15454 PUS9; tRNA pseudouridine32 synthase [EC:5.4.99.28]
    K07583 PUS10; tRNA pseudouridine synthase 10 [EC:5.4.99.25]
    K22538 RPUSD4; mitochondrial RNA pseudouridine synthase RPUSD4 [EC:5.4.99.-]
  Thiolation factors
    K21027 TRMU, SLM3; tRNA-5-taurinomethyluridine 2-sulfurtransferase [EC:2.8.1.14]
    K14168 CTU1, NCS6; cytoplasmic tRNA 2-thiolation protein 1 [EC:2.7.7.-]
    K14169 CTU2, NCS2; cytoplasmic tRNA 2-thiolation protein 2
    K04487 iscS, NFS1; cysteine desulfurase [EC:2.8.1.7]
    K12161 URM1; ubiquitin related modifier 1
    K11996 MOCS3, UBA4; adenylyltransferase and sulfurtransferase [EC:2.7.7.80 2.8.1.11]
  KEOPS/EKC complex
    K08851 TP53RK, PRPK, BUD32; TP53 regulating kinase and related kinases [EC:2.7.11.1]
    K01409 OSGEP, KAE1, QRI7; N6-L-threonylcarbamoyladenine synthase [EC:2.3.1.234]
    K15901 TPRKB, CGI121; EKC/KEOPS complex subunit TPRKB/CGI121
    K15902 LAGE3, PCC1; EKC/KEOPS complex subunit LAGE3/PCC1
    K15903 GON7, PCC2; EKC/KEOPS complex subunit GON7
  Elongator complex
    K11373 ELP1, IKI3, IKBKAP; elongator complex protein 1
    K11374 ELP2; elongator complex protein 2
    K07739 ELP3, KAT9; elongator complex protein 3 (tRNA carboxymethyluridine synthase) [EC:2.3.1.311]
    K11375 ELP4; elongator complex protein 4
    K11376 ELP5, IKI1; elongator complex protein 5
    K11377 ELP6; elongator complex protein 6
  Elongator related proteins
    K15455 DPH3, KTI11; diphthamide biosynthesis protein 3
    K15456 KTI12; protein KTI12
    K15462 KTI13, ATS1; protein ATS1
    K14758 HRR25; casein kinase I homolog HRR25 [EC:2.7.11.1]
    K15427 SIT4, PPH1; serine/threonine-protein phosphatase PP1-1 [EC:3.1.3.16]
    K15457 SAP155; SIT4-associating protein SAP155
    K15458 SAP185_190; SIT4-associating protein SAP185/190
  Other tRNA modification factors
    K07566 tsaC, rimN, SUA5, YRDC; L-threonylcarbamoyladenylate synthase [EC:2.7.7.87]
    K00791 miaA, TRIT1; tRNA dimethylallyltransferase [EC:2.5.1.75]
    K03650 mnmE, trmE, MSS1; tRNA modification GTPase [EC:3.6.-.-]
    K03495 gidA, mnmG, MTO1; tRNA uridine 5-carboxymethylaminomethyl modification enzyme
    K29205 mnmM; tRNA 5-(aminomethyl)-2-thiouridylate-methyltransferase [EC:2.1.1.61]
    K00777 QTRT1; queuine tRNA-ribosyltransferase catalytic subunit [EC:2.4.2.64]
    K15407 QTRT2, QTRTD1; queuine tRNA-ribosyltransferase accessory subunit
    K15463 RIT1; tRNA A64-2'-O-ribosylphosphate transferase [EC:2.4.2.-]
    K01008 selD, SEPHS; selenide, water dikinase [EC:2.7.9.3]
    K06963 TAN1, THUMPD1; tRNA acetyltransferase TAN1
    K10761 THG1; tRNA(His) guanylyltransferase [EC:2.7.7.79]
    K00685 ATE1; arginyl-tRNA---protein transferase [EC:2.3.2.8]
    K24973 DALRD3; DALR anticodon-binding domain-containing protein 3
tRNA degradation factors
  TRAMP complex
    K03514 PAPD5_7, TRF4; non-canonical poly(A) RNA polymerase PAPD5/7 [EC:2.7.7.19]
    K12597 AIR1_2; protein AIR1/2
    K12598 MTR4, SKIV2L2; ATP-dependent RNA helicase DOB1 [EC:5.6.2.6]
  Rapid tRNA decay (RTD) pathway factors
    K12618 XRN1, SEP1, KEM1; 5'-3' exoribonuclease 1 [EC:3.1.13.-]
    K12619 XRN2, RAT1; 5'-3' exoribonuclease 2 [EC:3.1.13.-]
    K01082 cysQ, MET22, BPNT1; 3'(2'), 5'-bisphosphate nucleotidase [EC:3.1.3.7]
  Other tRNA degradation factors
    K16631 ANG, RNASE5; angiogenin [EC:3.1.27.-]
    K24459 SLFN13; schlafen family member 13 [EC:3.1.-.-]
    K24850 IFIT5; interferon-induced protein with tetratricopeptide repeats 5

[Prokaryotic type]
5'processing factors
  Ribonucrease P
    K03536 rnpA; ribonuclease P protein component [EC:3.1.26.5]
    K01978 rnpB; RNase P catalytic RNA component
    K09006 K09006; RNA-free ribonuclease P [EC:3.1.26.5]
3'processing and CCA adding factors
  3'processing factors
    K00784 rnz; ribonuclease Z [EC:3.1.26.11]
    K03683 rnt; ribonuclease T [EC:3.1.13.-]
    K00989 rph; ribonuclease PH [EC:2.7.7.56]
    K01169 rna; ribonuclease I (enterobacter ribonuclease) [EC:4.6.1.21]
    K01147 rnb; exoribonuclease II [EC:3.1.13.1]
    K03684 rnd; ribonuclease D [EC:3.1.13.5]
    K01166 RNASET2; ribonuclease T2 [EC:4.6.1.19]
    K01167 rnaSA; ribonuclease T1 [EC:4.6.1.24]
  CCA adding factors
    K00974 cca; tRNA nucleotidyltransferase (CCA-adding enzyme) [EC:2.7.7.72 3.1.3.- 3.1.4.-]
    K07558 K07558, cca; tRNA nucleotidyltransferase (CCA-adding enzyme) [EC:2.7.7.72]
tRNA spricing factors
  tRNA splicing endonucleases
    K01170 endA; tRNA-intron endonuclease, archaea type [EC:4.6.1.16]
  tRNA splicing ligases
    K14415 RTCB, rtcB; tRNA-splicing ligase RtcB (3'-phosphate/5'-hydroxy nucleic acid ligase) [EC:6.5.1.8]
  Other tRNA splicing factors
    K01975 thpR; RNA 2',3'-cyclic 3'-phosphodiesterase [EC:3.1.4.58]
    K07559 kptA; putative RNA 2'-phosphotransferase [EC:2.7.1.-]
tRNA transport factors
  tRNA export factors
    K06020 ettA; energy-dependent translational throttle protein EttA
Aminoacyl-tRNA synthetases (AARSs)
  Multi-aminoacyl-tRNA synthetase complex (MSC)
    K01869 LARS, leuS; leucyl-tRNA synthetase [EC:6.1.1.4]
    K04566 lysK; lysyl-tRNA synthetase, class I [EC:6.1.1.6]
    K01881 PARS, proS; prolyl-tRNA synthetase [EC:6.1.1.15]
  Other AARSs
    K01866 YARS, tyrS; tyrosyl-tRNA synthetase [EC:6.1.1.1]
    K01867 WARS, trpS; tryptophanyl-tRNA synthetase [EC:6.1.1.2]
    K01868 TARS, thrS; threonyl-tRNA synthetase [EC:6.1.1.3]
    K01870 IARS, ileS; isoleucyl-tRNA synthetase [EC:6.1.1.5]
    K04567 KARS, lysS; lysyl-tRNA synthetase, class II [EC:6.1.1.6]
    K01872 AARS, alaS; alanyl-tRNA synthetase [EC:6.1.1.7]
    K01873 VARS, valS; valyl-tRNA synthetase [EC:6.1.1.9]
    K01874 MARS, metG; methionyl-tRNA synthetase [EC:6.1.1.10]
    K01875 SARS, serS; seryl-tRNA synthetase [EC:6.1.1.11]
    K01876 DARS2, aspS; aspartyl-tRNA synthetase [EC:6.1.1.12]
    K01878 glyQ; glycyl-tRNA synthetase alpha chain [EC:6.1.1.14]
    K01879 glyS; glycyl-tRNA synthetase beta chain [EC:6.1.1.14]
    K14164 glyQS; glycyl-tRNA synthetase [EC:6.1.1.14]
    K01883 CARS, cysS; cysteinyl-tRNA synthetase [EC:6.1.1.16]
    K01884 cysS1; cysteinyl-tRNA synthetase, unknown class [EC:6.1.1.16]
    K01885 EARS, gltX; glutamyl-tRNA synthetase [EC:6.1.1.17]
    K01886 QARS, glnS; glutaminyl-tRNA synthetase [EC:6.1.1.18]
    K01887 RARS, argS; arginyl-tRNA synthetase [EC:6.1.1.19]
    K01889 FARSA, pheS; phenylalanyl-tRNA synthetase alpha chain [EC:6.1.1.20]
    K01890 FARSB, pheT; phenylalanyl-tRNA synthetase beta chain [EC:6.1.1.20]
    K01892 HARS, hisS; histidyl-tRNA synthetase [EC:6.1.1.21]
    K01893 NARS, asnS; asparaginyl-tRNA synthetase [EC:6.1.1.22]
    K01894 gluQ; glutamyl-Q tRNA(Asp) synthetase [EC:6.1.1.-]
    K09759 aspC, aspS; nondiscriminating aspartyl-tRNA synthetase [EC:6.1.1.23]
    K09698 gltX; nondiscriminating glutamyl-tRNA synthetase [EC:6.1.1.24]
    K11627 pylS; pyrrolysyl-tRNA synthetase [EC:6.1.1.26]
    K07587 sepRS; O-phosphoseryl-tRNA synthetase [EC:6.1.1.27]
    K06868 sepcysS; Sep-tRNA:Cys-tRNA synthetase [EC:2.5.1.73]
  Trans-editing factors
    K07560 dtd, DTD; D-aminoacyl-tRNA deacylase [EC:3.1.1.96]
    K09716 dtdA, GEK1; D-aminoacyl-tRNA deacylase [EC:3.1.1.96]
    K29064 dtd3; D-aminoacyl-tRNA deacylase [EC:3.1.1.96]
    K03976 ybaK, ebsC; Cys-tRNA(Pro)/Cys-tRNA(Cys) deacylase [EC:3.1.1.-]
    K19055 prdX, proX; Ala-tRNA(Pro) deacylase [EC:3.1.1.-]
    K07050 AARSD1, ALAX; misacylated tRNA(Ala) deacylase [EC:3.1.1.-]
tRNA modification factors
  Deaminases
    K11991 tadA; tRNA(adenine34) deaminase [EC:3.5.4.33]
    K16930 cdat8; tRNA(cytosine8) deaminase [EC:3.5.4.35]
  Dihydorouridine synthases
    K05539 dusA; tRNA-dihydrouridine synthase A [EC:1.-.-.-]
    K05540 dusB; tRNA-dihydrouridine synthase B [EC:1.-.-.-]
    K05541 dusC; tRNA-dihydrouridine synthase C [EC:1.-.-.-]
  Methylthiotransferases
    K06168 CDK5RAP1, miaB; tRNA-2-methylthio-N6-dimethylallyladenosine synthase [EC:2.8.4.3]
    K15865 CDKAL1, mtaB; threonylcarbamoyladenosine tRNA methylthiotransferase [EC:2.8.4.5]
  Methyltransferases
    K15256 cmoA; tRNA (cmo5U34)-methyltransferase [EC:2.1.1.-]
    K15257 cmoB; tRNA (mo5U34)-methyltransferase [EC:2.1.1.-]
    K06219 smtA, cmoM; tRNA 5-carboxymethoxyuridine methyltransferase [EC:2.1.1.-]
    K02533 lasT; tRNA/rRNA methyltransferase [EC:2.1.1.-]
    K04094 trmFO, gid; methylenetetrahydrofolate--tRNA-(uracil-5-)-methyltransferase [EC:2.1.1.74]
    K00557 trmA; tRNA (uracil-5-)-methyltransferase [EC:2.1.1.35]
    K03439 trmB, METTL1, TRM8; tRNA (guanine-N7-)-methyltransferase [EC:2.1.1.33]
    K00554 trmD; tRNA (guanine37-N1)-methyltransferase [EC:2.1.1.228]
    K03650 mnmE, trmE, MSS1; tRNA modification GTPase [EC:3.6.-.-]
    K03214 yfiF, trmG; RNA methyltransferase, TrmH family [EC:2.1.1.-]
    K00556 trmH; tRNA (guanosine-2'-O-)-methyltransferase [EC:2.1.1.34]
    K15396 trmJ; tRNA (cytidine32/uridine32-2'-O)-methyltransferase [EC:2.1.1.200]
    K06967 trmK; tRNA (adenine22-N1)-methyltransferase [EC:2.1.1.217]
    K03216 trmL, cspR; tRNA (cytidine/uridine-2'-O-)-methyltransferase [EC:2.1.1.207]
    K22900 TRMO, trmO; tRNA (adenine37-N6)-methyltransferase [EC:2.1.1.-]
    K15460 yfiC, trmX; tRNA1Val (adenine37-N6)-methyltransferase [EC:2.1.1.223]
    K16317 trmY; tRNA (pseudouridine54-N1)-methyltransferase [EC:2.1.1.257]
    K22901 trm4; tRNA (cytosine40_48-C5)-methyltransferase [EC:2.1.1.-]
    K15566 trm10; tRNA (adenine9-N1/guanine9-N1)-methyltransferase [EC:2.1.1.218 2.1.1.221]
    K16318 trm14; tRNA (guanine6-N2)-methyltransferase [EC:2.1.1.256]
    K07446 trm-G10; tRNA (guanine10-N2)-dimethyltransferase [EC:2.1.1.213]
    K07254 atrm56; tRNA (cytidine56-2'-O)-methyltransferase [EC:2.1.1.206]
    K22446 K22446; tRNA (cytosine49-C5)-methyltransferase [EC:2.1.1.-]
    K03437 spoU; RNA methyltransferase, TrmH family
  Psudouridine synthases
    K06173 truA, PUS1; tRNA pseudouridine38-40 synthase [EC:5.4.99.12]
    K03177 truB, PUS4, TRUB1; tRNA pseudouridine55 synthase [EC:5.4.99.25]
    K06175 truC; tRNA pseudouridine65 synthase [EC:5.4.99.26]
    K06176 truD, PUS7; tRNA pseudouridine13 synthase [EC:5.4.99.27]
    K06177 rluA; tRNA pseudouridine32 synthase / 23S rRNA pseudouridine746 synthase [EC:5.4.99.28 5.4.99.29]
  Thiolation factors
    K00566 mnmA, trmU; tRNA-uridine 2-sulfurtransferase [EC:2.8.1.13]
    K21947 ttuA; tRNA-5-methyluridine54 2-sulfurtransferase [EC:2.8.1.15]
    K14058 ttcA; tRNA 2-thiocytidine biosynthesis protein TtcA
    K04085 tusA, sirA; tRNA 2-thiouridine synthesizing protein A [EC:2.8.1.-]
    K07237 tusB, dsrH; tRNA 2-thiouridine synthesizing protein B
    K07236 tusC, dsrF; tRNA 2-thiouridine synthesizing protein C
    K07235 tusD, dsrE; tRNA 2-thiouridine synthesizing protein D [EC:2.8.1.-]
    K11179 tusE, dsrC; tRNA 2-thiouridine synthesizing protein E [EC:2.8.1.-]
    K13628 iscA; iron-sulfur cluster assembly protein
    K04487 iscS, NFS1; cysteine desulfurase [EC:2.8.1.7]
    K06980 ygfZ; tRNA-modifying protein YgfZ
  KEOPS/EKC complex
    K08851 TP53RK, PRPK, BUD32; TP53 regulating kinase and related kinases [EC:2.7.11.1]
    K15904 kae1-bud32; bifunctional N6-L-threonylcarbamoyladenine synthase / protein kinase Bud32 [EC:2.3.1.234 2.7.11.1]
    K01409 OSGEP, KAE1, QRI7; N6-L-threonylcarbamoyladenine synthase [EC:2.3.1.234]
    K09119 cgi121; KEOPS complex subunit Cgi121
    K09741 pcc1; KEOPS complex subunit Pcc1
  Other tRNA modification factors
    K03495 gidA, mnmG, MTO1; tRNA uridine 5-carboxymethylaminomethyl modification enzyme
    K00791 miaA, TRIT1; tRNA dimethylallyltransferase [EC:2.5.1.75]
    K06169 miaE; tRNA 2-(methylsulfanyl)-N6-isopentenyladenosine37 hydroxylase [EC:1.14.99.69]
    K15461 mnmC; tRNA 5-methylaminomethyl-2-thiouridine biosynthesis bifunctional protein [EC:2.1.1.61 1.5.-.-]
    K29205 mnmM; tRNA 5-(aminomethyl)-2-thiouridylate-methyltransferase [EC:2.1.1.61]
    K07568 queA; S-adenosylmethionine:tRNA ribosyltransferase-isomerase [EC:2.4.99.17]
    K06920 queC; 7-cyano-7-deazaguanine synthase [EC:6.3.4.20]
    K01737 queD, ptpS, PTS; 6-pyruvoyltetrahydropterin/6-carboxytetrahydropterin synthase [EC:4.2.3.12 4.1.2.50]
    K10026 queE; 7-carboxy-7-deazaguanine synthase [EC:4.3.99.3]
    K06879 queF; 7-cyano-7-deazaguanine reductase [EC:1.7.1.13]
    K09457 queF; 7-cyano-7-deazaguanine reductase [EC:1.7.1.13]
    K18979 queG; epoxyqueuosine reductase [EC:1.17.99.6]
    K09765 queH; epoxyqueuosine reductase [EC:1.17.99.6]
    K01008 selD, SEPHS; selenide, water dikinase [EC:2.7.9.3]
    K06917 selU, mnmH; tRNA 2-selenouridine synthase [EC:2.9.1.3]
    K00773 tgt; queuine tRNA-ribosyltransferase [EC:2.4.2.29]
    K18779 tgtA; 7-cyano-7-deazaguanine tRNA-ribosyltransferase [EC:2.4.2.48]
    K03151 thiI; tRNA uracil 4-sulfurtransferase [EC:2.8.1.4]
    K06932 tiaS; tRNA(Ile2)-agmatinylcytidine synthase [EC:6.3.4.22]
    K04075 tilS, mesJ; tRNA(Ile)-lysidine synthase [EC:6.3.4.19]
    K15780 tilS-hprT; bifunctional protein TilS/HprT [EC:6.3.4.19 2.4.2.8]
    K06957 tmcA; tRNA(Met) cytidine acetyltransferase [EC:2.3.1.193]
    K14742 tsaB; tRNA threonylcarbamoyladenosine biosynthesis protein TsaB
    K07566 tsaC, rimN, SUA5, YRDC; L-threonylcarbamoyladenylate synthase [EC:2.7.7.87]
    K25706 tsaD; tRNA N6-adenosine threonylcarbamoyltransferase [EC:2.3.1.234]
    K06925 tsaE; tRNA threonylcarbamoyladenosine biosynthesis protein TsaE
    K22132 tcdA; tRNA threonylcarbamoyladenosine dehydratase
    K27343 tmcAL; tRNAmet cytidine acetate ligase [EC:6.3.1.22]
tRNA degradation factors
  K12573 rnr, vacB; ribonuclease R [EC:3.1.13.1]
  K00962 pnp, PNPT1; polyribonucleotide nucleotidyltransferase [EC:2.7.7.8]
  K12579 ISG20; interferon-stimulated gene 20 kDa protein [EC:3.1.13.1]
  K18828 mvpA, vapC; tRNA(fMet)-specific endonuclease VapC [EC:3.1.-.-]
